Methionine Sulfoximine
Homo sapiens, Comparative Toxicogenomics Database, MeSH D008717

Methionine Sulfoximine results in decreased expression of protein:
- CCL2, CCL3, CCL4, CCL5, CXCL8, VEGFA (PMID 20116850)

Methionine Sulfoximine results in decreased expression of protein modified form:
- IL6R (PMID 20116850)
